# MFS transporter, AAHS family, 4-hydroxybenzoate transporter
KEGG ortholog K08195
Symbol: pcaK

Functional classification
- KEGG Orthology (KO) > Brite Hierarchies > Protein families: signaling and cellular processes > Transporters
- Transporters > Major facilitator superfamily (MFS) > Organic acid transporters > Aromatic acid:H+ symporter (AAHS) family

Genes in model organisms
- Pseudomonas aeruginosa PAO1: pcaK, PA2006, PA2472

Cross-references
- COG: COG2814
- TC: 2.A.1.15.1

References
- Pernstich C et al. Expression, purification and reconstitution of the 4-hydroxybenzoate transporter PcaK from Acinetobacter sp. ADP1. Protein Expr Purif 101:68-75 (2014) PMID:24907408
